Curated chemical-gene interactions, Comparative Toxicogenomics Database
Organism: Gallus gallus

Effects on cell and tissue processes:
- the compound inhibits the reaction [Microcystins results in increased cell death], in Enterocytes (PMID 1509499)

Compound: Rifampin (MeSH D012293)
